A biochemical reaction

## Equation
ATP + Creatine <=> ADP + Phosphocreatine

## Compounds
ATP (C00002, C10H16N5O13P3)
ADP (C00008, C10H15N5O10P2)
Creatine (C00300, C4H9N3O2)
Phosphocreatine (C02305, C4H10N3O5P)

## Substrate-product pairs
ATP / ADP (RC00002)
Creatine / Phosphocreatine (RC00203)

## Pathways
Arginine and proline metabolism (map00330)
Metabolic pathways (map01100)

## Modules
Creatine pathway (M00047)

This reaction is ATP:creatine N-phosphotransferase.
KEGG reaction R01881

## Enzymes
creatine kinase (EC 2.7.3.2)

## Orthologs
creatine kinase (K00933): human CKB, CKM, CKMT1B, CKMT2, CKMT1A
creatine kinase M-type (CKM, K27382): human CKM

## Cross-references
RHEA: 17160
